juglone biosynthesis

Organisms with evidence: Juglans regia
Source: PlantCyc 17.0

Reactions in order:
1. 1,4-dihydroxy-2-naphthoate + an oxidized electron carrier + H+ => a reduced two electron carrier + 1,4-naphthoquinone + CO2 (RXN-9098)
   no enzyme is linked to this step in the database
2. 1,4-naphthoquinone + dioxygen + a reduced two electron carrier => juglone + H2O + an oxidized electron carrier (EC 1.14.99; RXN-9099)
   no enzyme is linked to this step in the database

Identifier: PWY-5795
Pathway class: Quinone Secondary Metabolite Biosynthesis
Linked pathways: 1,4-dihydroxy-2-naphthoate -> 1,4-dihydroxy-2-naphthoate biosynthesis II (plants)
Expected taxonomic range: Juglandaceae
References: PMID 16271620

Summary:
Juglone is a brown naphtoquinone pigment found in black walnut, pecan and other plants in Juglandaceae. It can be toxic to nearby plants. Juglone released from the roots of black walnut trees can cause growth retardation of susceptible plants. Some plants may even be killed. It possesses antiviral, antibacterial and antifungal properties (cited in [PMID 16271620]). Juglone has also been used in hair and wool dye. The proposed pathway was based on radio tracer experiments. No enzyme has been characterized.
